Organism: Homo sapiens

## Subunits
Baculoviral IAP repeat-containing protein 5 (BIRC5, UniProt O15392). Multitasking protein that has dual roles in promoting cell proliferation and preventing apoptosis. Component of a chromosome passage protein complex (CPC) which is essential for chromosome alignment and segregation during mitosis and cytokinesis. Acts as an important regulator of the localization of this complex; directs CPC movement to different locations from the inner centromere during prometaphase to midbody during cytokinesis and participates in the organization of the center spindle by associating with polymerized microtubules. The complex with RAN plays a role in mitotic spindle formation by serving as a physical scaffold to help deliver the RAN effector molecule TPX2 to microtubules. May counteract a default induction of apoptosis in G2/M phase. The acetylated form represses STAT3 transactivation of target gene promoters. May play a role in neoplasia. Inhibitor of CASP3 and CASP7. Isoform 2 and isoform 3 do not appear to play vital roles in mitosis. Isoform 3 shows a marked reduction in its anti-apoptotic effects when compared with the displayed wild-type isoform.
Borealin (CDCA8, UniProt Q53HL2). Component of the chromosomal passenger complex (CPC), a complex that acts as a key regulator of mitosis. The CPC complex has essential functions at the centromere in ensuring correct chromosome alignment and segregation and is required for chromatin-induced microtubule stabilization and spindle assembly. In the complex, it may be required to direct the CPC to centromeric DNA. Major effector of the TTK kinase in the control of attachment-error-correction and chromosome alignment.
Inner centromere protein (INCENP, UniProt Q9NQS7). Component of the chromosomal passenger complex (CPC), a complex that acts as a key regulator of mitosis. The CPC complex has essential functions at the centromere in ensuring correct chromosome alignment and segregation and is required for chromatin-induced microtubule stabilization and spindle assembly. Probably acts through association with AURKB or AURKC. Seems to bind directly to microtubules. Controls the kinetochore localization of BUB1.

Enzyme or complex: Chromosomal passenger complex CPC (INCENP, CDCA8, BIRC5)